MNXR200106: reaction in the MetaNetX namespace

Reaction: aldehydo-D-glucose 6-phosphate (MNXM1364110) + L-aspartate (MNXM1364497) = N-(1-deoxy-6-phospho-D-fructos-1-yl)-L-aspartate (MNXM1559893) + H2O (WATER)
Mass and charge balanced.
Compounds:
- aldehydo-D-glucose 6-phosphate (MNXM1364110; chebi:57584), C6H11O9P, charge -2, SMILES O=C[C@H](O)[C@@H](O)[C@H](O)[C@H](O)COP(=O)([O-])[O-]
- L-aspartate (MNXM1364497; chebi:29991), C4H6NO4, charge -1, SMILES [NH3+][C@@H](CC(=O)[O-])C(=O)[O-]
- N-(1-deoxy-6-phospho-D-fructos-1-yl)-L-aspartate (MNXM1559893; metacycM:CPD-26026), C10H15NO12P, charge -3, SMILES O=C([O-])C[C@H]([NH2+]CC(=O)[C@@H](O)[C@H](O)[C@H](O)COP(=O)([O-])[O-])C(=O)[O-]
- H2O (WATER; mnx:WATER), H2O, charge 0, SMILES [H]O[H]
EC numbers: 3.5.1

The same reaction in each source database:
- MetaCyc RXN-23527: N-(1-deoxy-6-phospho-D-fructos-1-yl)-L-aspartate + H2O => D-glucose 6-phosphate + L-aspartate
